UBR3 (Homo sapiens): relations recorded in Comparative Toxicogenomics Database
Gene-to-gene relations here were derived automatically, often by joining two papers through a shared chemical. They need not mean that one gene acts on the other.

UBR3 is affected by (-)-epigallocatechin 3-gallate [PMID 22079256]; 2-palmitoylglycerol [PMID 37199045]; 4,4'-sulfonyldiphenol [PMID 31601247]; CGP 52608 [PMID 28238834]; all-trans-retinoic acid [PMID 33167477]; aristolochic acid A [PMID 33212167]; benzo[a]pyrene diol epoxide I [PMID 19150397]; bisphenol A [PMID 31601247]; bortezomib [PMID 20977926]; butanal [PMID 26079696]; cisplatin [PMID 27392435]; cobalt dichloride [PMID 19320972, 24386269]; dicrotophos [PMID 28302478]; doxorubicin [PMID 29803840]; fulvestrant [PMID 31601247]; hydrogen peroxide [PMID 18951874]; methyl methanesulfonate [PMID 23649840, 26011545]; methylarsonous acid [PMID 24625837]; ozone [PMID 35430440]; potassium chromate [PMID 22079256]; testosterone [PMID 33359661]; theophylline [PMID 18951874]; urethane [PMID 28818685]; valproic acid [PMID 29154799].
UBR3 is in a complex with RORA.